Pathway figure: Epidermal growth factor receptor (EGFR): A rising star in the era of precision medicine of lung cancer
Paper: Epidermal growth factor receptor (EGFR): A rising star in the era of precision medicine of lung cancer. Xiaomin Liu, et al. Oncotarget. 2017 Jul 25;8(30):50209-50220. PMC5564844, Figure 4
Text mining of the figure suggests these Homo sapiens genes: EGFR, H19, UCA1, STAT3, PTEN

Caption: . An illustration representing long noncoding RNAs (lncRNAs) and they involved in EGFR signaling pathway in lung cancer.
